PIGY deficiency
KEGG variant 84992v1, Homo sapiens
Type: Loss of function
Gene: PIGY  phosphatidylinositol glycan anchor biosynthesis class Y

[Variations]
- mutations; OmimVar: 610662

[Networks]
- GPI-anchor biosynthesis (nt06018)

[Diseases]
- Hyperphosphatasia with mental retardation syndrome (H01488)

[References]
- Ilkovski B et al. Mutations in PIGY: expanding the phenotype of inherited glycosylphosphatidylinositol deficiencies. Hum Mol Genet 24:6146-59 (2015) doi:10.1093/hmg/ddv331
